Reaction: CMP-3-deoxy-D-manno-octulosonate + 3-Deoxy-D-manno-octulosonyl-lipid IV(A) <-> CMP + Di[3-deoxy-D-manno-octulosonyl]-lipid IV(A) (SABIO-RK)
Pathways: Lipopolysaccharide biosynthesis; Metabolic pathways
KEGG Reaction: R05074